Relations of Homo sapiens (R)-lactaldehyde in Recon X, through Pathway Commons
These relations were computed from reaction records, so a cited paper may support only one of the underlying steps.

(R)-lactaldehyde is produced from (R)-S-lactoylglutathionate(1-); (R)-propane-1,2-diol [PMID 2296157, 9823300, 12071861, 15987839]; methylglyoxal [PMID 2296157, 9823300, 12071861, 15987839].
(R)-lactaldehyde is used to produce (R)-S-lactoylglutathionate(1-); (R)-lactate [PMID 2296157, 6487654, 15987839]; (R)-propane-1,2-diol [PMID 1537826, 9823300, 12071861]; methylglyoxal [PMID 2296157, 15987839].
(R)-lactaldehyde reacts with glutathionate(1-).